Unfolded Protein Response leads to Apoptosis
Key event relationship 1866, AOP-Wiki
Upstream event: Unfolded Protein Response
Downstream event: Apoptosis

Part of:
- Inhibition of N-linked glycosylation leads to liver injury (AOP 285)

Description:
After UPR activation the downstream target of this pathway, CHOP, triggers apoptosis.

Biological plausibility:
Hepatocyte apoptosis in response to UPR activation is well documented.Chop is the downstream target that gets activated by the UPR.(Puthalakath et al., 2007) It plays a major role in the induction of cell death (Marciniak et al., 2004)(Liu et al., 2014)

Empirical evidence:
Chop induces apoptosis through the control of target genes (B’chir et al., 2014);(Teske et al., 2013)
Chop deficiency can reduce the extent of cell death after ER stress (Tamaki et al., 2008)(Hiramatsu et al., 2014)
Forced expression of CHOP increases the induction of cell death (Han et al., 2013) also in hepatocytes. (Uzi et al., 2013)(Rao et al., 2015)(Pfaffenbach et al., no date)
mRNA expression of CHOP can be measured (Kandel-Kfir et al., 2015)
Reviews
(Dara, Ji and Kaplowitz, 2011); (Oyadomari and Mori, 2004); (Urra et al., 2013); (Hetz, 2012); (Sano and Reed, 2013); (Gorman et al., 2012); (Li et al., 2014);

Uncertainties and inconsistencies:
Due to the complex feedback loops within the UPR it is difficult to make this KER linear. CHOP is also involved in autophagy.

References:
B’chir, W. et al. (2014) ‘Dual role for CHOP in the crosstalk between autophagy and apoptosis to determine cell fate in response to amino acid deprivation’, Cellular Signalling. Elsevier Inc., 26(7), pp. 1385–1391. doi: 10.1016/j.cellsig.2014.03.009.
Dara, L., Ji, C. and Kaplowitz, N. (2011) ‘The contribution of endoplasmic reticulum stress to liver diseases’, Hepatology, 53(5), pp. 1752–1763. doi: 10.1002/hep.24279.
Gorman, A. M. et al. (2012) ‘Stress management at the ER: Regulators of ER stress-induced apoptosis’, Pharmacology and Therapeutics. Elsevier Inc., 134(3), pp. 306–316. doi: 10.1016/j.pharmthera.2012.02.003.
Han, J. et al. (2013) ‘ER-stress-induced transcriptional regulation increases protein synthesis leading to cell death’, Nature Cell Biology. doi: 10.1038/ncb2738.
Hetz, C. (2012) ‘The unfolded protein response: controlling cell fate decisions under ER stress and beyond’, Nature reviews. Molecular cell biology. Nature Publishing Group, 13(2), pp. 89–102. doi: 10.1038/nrm3270.
Hiramatsu, N. et al. (2014) ‘Translational and posttranslational regulation of XIAP by eIF2 and ATF4 promotes ER stress-induced cell death during the unfolded protein response’, Molecular Biology of the Cell, 25(9), pp. 1411–1420. doi: 10.1091/mbc.E13-11-0664.
Kandel-Kfir, M., Almog, T., Shaish, A., Shlomai, G., Anafi, L., Avivi, C., … Kamari, Y. (2015). Interleukin-1α deficiency attenuates endoplasmic reticulum stress-induced liver damage and CHOP expression in mice. Journal of Hepatology. https://doi.org/10.1016/j.jhep.2015.05.012
Li, Y. et al. (2014) ‘New insights into the roles of CHOP-induced apoptosis in ER stress Structure and Properties of C/EBP Homologous Protein Roles of CHOP in ER Stress-Mediated Apoptosis’, Acta Biochim Biophys Sin, 46(8), pp. 629–640. doi: 10.1093/abbs/gmu048.Review.
Liu, K. et al. (2014) ‘CHOP mediates ASPP2-induced autophagic apoptosis in hepatoma cells by releasing beclin-1 from Bcl-2 and inducing nuclear translocation of Bcl-2’, Cell Death and Disease. doi: 10.1038/cddis.2014.276.
Marciniak, S. J. et al. (2004) ‘CHOP induces death by promoting protein synthesis and oxidation in the stressed endoplasmic reticulum’, Genes and Development, 18(24), pp. 3066–3077. doi: 10.1101/gad.1250704.
Ohoka, N. et al. (2005) ‘TRB3, a novel ER stress-inducible gene, is induced via ATF4-CHOP pathway and is involved in cell death’, EMBO Journal, 24(6), pp. 1243–1255. doi: 10.1038/sj.emboj.7600596.
Oyadomari, S. and Mori, M. (2004) ‘Roles of CHOP/GADD153 in endoplasmic reticulum stress.’, Cell death and differentiation, 11(4), pp. 381–389. doi: 10.1038/sj.cdd.4401373.
Pfaffenbach, K. T. et al. (2010) ‘Linking endoplasmic reticulum stress to cell death in hepatocytes : roles of C / EBP homologous protein and chemical chaperones in palmitate-mediated cell death’, Am J Physiol Endocrinol Metab, 298, pp. 1027–1035. doi: 10.1152/ajpendo.00642.2009.
Pfaffenbach, K. T. et al. (no date) ‘Linking endoplasmic reticulum stress to cell death in hepatocytes: roles of C/EBP homologous protein and chemical chaperones in palmitate-mediated cell death’.
Puthalakath, H. et al. (2007) ‘ER Stress Triggers Apoptosis by Activating BH3-Only Protein Bim’, Cell. doi: 10.1016/j.cell.2007.04.027.
Rao, J. et al. (2015) ‘C/EBP homologous protein (CHOP) contributes to hepatocyte death via the promotion of ERO1α signalling in acute liver failure’, Biochem. J, 466, pp. 369–378. doi: 10.1042/BJ20140412.
Sano, R. and Reed, J. C. (2013) ‘ER stress-induced cell death mechanisms’, Biochimica et Biophysica Acta - Molecular Cell Research. Elsevier B.V., 1833(12), pp. 3460–3470. doi: 10.1016/j.bbamcr.2013.06.028.
Tamaki, N. et al. (2008) ‘CHOP deficiency attenuates cholestasis-induced liver fibrosis by reduction of hepatocyte injury.’, American journal of physiology. Gastrointestinal and liver physiology, 294(2), pp. G498-505. doi: 10.1152/ajpgi.00482.2007.
Teske, B. F. et al. (2013) ‘CHOP induces activating transcription factor 5 (ATF5) to trigger apoptosis in response to perturbations in protein homeostasis’, Molecular Biology of the Cell. doi: 10.1091/mbc.E13-01-0067.
Urra, H. et al. (2013) ‘When ER stress reaches a dead end’, Biochimica et Biophysica Acta - Molecular Cell Research. Elsevier B.V., 1833(12), pp. 3507–3517. doi: 10.1016/j.bbamcr.2013.07.024.
Uzi, D. et al. (2013) ‘CHOP is a critical regulator of acetaminophen-induced hepatotoxicity’, Journal of Hepatology. European Association for the Study of the Liver, 59(3), pp. 495–503. doi: 10.1016/j.jhep.2013.04.024.
Yi, L. et al. (2014) ‘Quercetin enhances apoptotic effect of tumor necrosis factor-related apoptosis-inducing ligand (TRAIL) in ovarian cancer cells through reactive oxygen species (ROS) mediated CCAAT enhancer-binding protein homologous protein (CHOP)-death receptor 5 pathway’, Cancer Science, 105(5), pp. 520–527. doi: 10.1111/cas.12395.
Zhang, J. et al. (2015) ‘Hepatocyte autophagy is linked to C/EBP-homologous protein, Bcl2-interacting mediator of cell death, and BH3-interacting domain death agonist gene expression’, Journal of Surgical Research. Elsevier Inc, 195(2), pp. 588–595. doi: 10.1016/j.jss.2015.01.039.